DNA repair map: DR
Atlas of Cancer Signalling Network. Organism: Homo sapiens.

Direct repair of DNA is a single step reaction of removal of the methyl- or photoadduct. Only a few types of damage are repaired in this way although it is probably the most energy efficient. Especially the formation of pyrimidine dimers, which is the major type of damage induced by UV light. PMID:22068457 PMID:22815765 PMID:22042585 PMID:19621083 ======== References ========

Interactions:
- Intact_DNA gene [Nucleus] => DR_DNA_st1 gene [Nucleus] (catalysed by UV [Nucleus], Alkylating agents [Nucleus], Lipid peroxides [Nucleus], ROS [Nucleus], Dbait [Nucleus]; Damage caused by UV light pyrimidine dimers is repaired by DR For activation by Dbait; PMID 22068457, 22815765, 22042585, 19621083)
- DR_DNA_st1 gene [Nucleus] => DR_DNA_st2 gene [Nucleus] (catalysed by MGMT [Nucleus], ABH2 [Nucleus], ABH3 [Nucleus])
- DR_DNA_st2 gene [Nucleus] => Repaired_DNA gene [Nucleus] (several steps; reactionType:is.a)
- Toxic compounds [Nucleus] => ROS [Nucleus] (several steps)
- Toxic compounds [Nucleus] => Lipid peroxides [Nucleus] (several steps)
- ROS [Nucleus] => Lipid peroxides [Nucleus] (several steps)
- Phagocytes [Nucleus] => ROS [Nucleus] (several steps)
- Mitochondria dysfunction [Nucleus] => ROS [Nucleus] (several steps)
- Mitochondria dysfunction [Nucleus] => Lipid peroxides [Nucleus] (several steps)
- Methylated_base gene [Nucleus] => DR_DNA_st1 gene [Nucleus] (several steps; reactionType:is.a)
- Bbulky_adducts gene [Nucleus] => DR_DNA_st1 gene [Nucleus] (several steps; reactionType:is.a)

Genes: ALKBH2, ALKBH3, MGMT

Small molecules and drugs: Alkylating agents*, Dbait*, Lipid peroxides*, ROS

Outcomes and processes: Mitochondria dysfunction, Phagocytes, Toxic compounds